Reaction: a 3-oxopimeloyl-[acp] (MNXM1133883) + H(+) (MNXM1) + NADPH (MNXM738702) = a (3R)-3-hydroxypimeloyl-[acp] (MNXM1133885) + NADP(+) (MNXM5)
Mass and charge balanced.
Compounds:
- a 3-oxopimeloyl-[acp] (MNXM1133883; metacycM:3-oxopimeloyl-ACPs), C21H32N3O12PS*2, charge -2, SMILES [*]N[C@@H](COP(=O)([O-])OCC(C)(C)[C@@H](O)C(=O)NCCC(=O)NCCSC(=O)CC(=O)CCCC(=O)[O-])C([*])=O
- H(+) (MNXM1; mnx:PROTON), H, charge 1, SMILES [H+]
- NADPH (MNXM738702; chebi:57783), C21H26N7O17P3, charge -4, SMILES NC(=O)C1=CN([C@@H]2O[C@H](COP(=O)([O-])OP(=O)([O-])OC[C@H]3O[C@@H](N4C=NC5=C4N=CN=C5N)[C@H](OP(=O)([O-])[O-])[C@@H]3O)[C@@H](O)[C@H]2O)C=CC1
- a (3R)-3-hydroxypimeloyl-[acp] (MNXM1133885; metacycM:3R-hydroxy-Pimeloyl-ACPs), C21H34N3O12PS*2, charge -2, SMILES [*]N[C@@H](COP(=O)([O-])OCC(C)(C)[C@@H](O)C(=O)NCCC(=O)NCCSC(=O)C[C@H](O)CCCC(=O)[O-])C([*])=O
- NADP(+) (MNXM5; chebi:58349), C21H25N7O17P3, charge -3, SMILES NC(=O)C1=CC=C[N+]([C@@H]2O[C@H](COP(=O)([O-])OP(=O)([O-])OC[C@H]3O[C@@H](N4C=NC5=C4N=CN=C5N)[C@H](OP(=O)([O-])[O-])[C@@H]3O)[C@@H](O)[C@H]2O)=C1

The same reaction in each source database:
- MetaCyc: a (3R)-3-hydroxypimeloyl-[acp] + NADP+ <= a 3-oxopimeloyl-[acp] + NADPH + H+

Names: 3-oxoacyl-[acyl-carrier-protein] reductase
EC numbers: 1.1.1.100 (3-oxoacyl-[acyl-carrier-protein] reductase)
Source identifiers: MetaCyc RXN-22026
MetaNetX MNXR193611
